# Apoptosis-inducing factor (AIF)-like mitchondrion-associated inducer of death (gene AMID, UniProt Q5BIR2, BMDBP02121)

Organism: Bos taurus
Type: enzyme
General function: Involved in FAD binding

## Associated metabolites
FAD